Target: DIS3L2
Organism: Homo sapiens
Identifier: Q8IYB7
Protein name: DIS3-like exonuclease 2

Regulation collected from pathway and interaction resources:
- hsa-miR-222-3p targets the mRNA of DIS3L2 [miRTarBase; PMID 32488030]
- hsa-miR-7-5p targets the mRNA of DIS3L2 [miRTarBase; PMID 32488030]
- hsa-miR-769-3p targets the mRNA of DIS3L2 [miRTarBase; PMID 32488030]
- Binding partners, no direction known: COPS6 [HPRD, SPIKE; PMID 16169070]; FEZ1 [HPRD, SPIKE; PMID 16169070]; VIM [HPRD, SPIKE; PMID 16169070]

Intercellular roles and location: intracellular